Pathway: L-ascorbate degradation
Organism: Escherichia fergusonii (strain ATCC 35469 / DSM 13698 / CCUG 18766 / IAM 14443 / JCM 21226 / LMG 7866 / NBRC 102419 / NCTC 12128 / CDC 0568-73)

Class: Cofactor degradation

Sub-pathway: D-xylulose 5-phosphate from L-ascorbate
Step 1 of 4: Probable L-ascorbate-6-phosphate lactonase UlaG, gene ulaG (EFER_4245), UniProt B7LLX4, EC 3.1.1.-
  L-ascorbate 6-phosphate + H2O = 3-dehydro-L-gulonate 6-phosphate [RHEA:28803]
  Cofactors: a divalent metal cation
  Location: Cytoplasm
  Evidence for the pathway: by sequence model
Step 2 of 4: 3-keto-L-gulonate-6-phosphate decarboxylase UlaD, gene ulaD (EFER_4249), UniProt B7LLX8, EC 4.1.1.85
  3-dehydro-L-gulonate 6-phosphate + H(+) = L-xylulose 5-phosphate + CO2 [RHEA:14353]
  Cofactors: Mg(2+)
  Function: Catalyzes the decarboxylation of 3-keto-L-gulonate-6-P into L-xylulose-5-P. Is involved in the anaerobic L-ascorbate utilization.
  Evidence for the pathway: by sequence model
Step 3 of 4: L-ribulose-5-phosphate 3-epimerase UlaE, gene ulaE (EFER_4250), UniProt B7LLX9, EC 5.1.3.22
  L-ribulose 5-phosphate = L-xylulose 5-phosphate [RHEA:18497]
  Function: Catalyzes the isomerization of L-xylulose-5-phosphate to L-ribulose-5-phosphate. Is involved in the anaerobic L-ascorbate utilization.
  Evidence for the pathway: by sequence model
Step 4 of 4: L-ribulose-5-phosphate 4-epimerase UlaF, gene ulaF (EFER_4251), UniProt B7LLY0, EC 5.1.3.4
  L-ribulose 5-phosphate = D-xylulose 5-phosphate [RHEA:22368]
  Cofactors: Zn(2+)
  Function: Catalyzes the isomerization of L-ribulose 5-phosphate to D-xylulose 5-phosphate. Is involved in the anaerobic L-ascorbate utilization.
  Evidence for the pathway: by sequence model
